Pathway figure: Schematic drawing of the details of the signaling pathways of five major cardiomyopathies
Paper: Advanced Evolution of Pathogenesis Concepts in Cardiomyopathies. Chia-Jung Li, et al. J Clin Med. 2019 Apr;8(4):520. PMC6518034, F2
Candidate Homo sapiens genes, from OCR of the figure and alias matching: PTEN, APC, FAS, BAD, BAX

Caption: Schematic drawing of the details of the signaling pathways of five major cardiomyopathies. Several pathways, including genetic mutation, Ras/Raf/MEK/ERK signaling pathway, G-protein signaling, Wnt/β-catenin signaling pathway, AKT/PI3K Pathway, TGF-β signaling, JNK/p38 pathway, and apoptosis pathway, are involved in cardiomyopathy to promote angiogenesis, cell growth, apoptosis and fibrosis, leading to ventricular dilation, hypertrophy, or restriction. FGF: Fibroblast growth factor; IGF: Insulin like growth factor; PDGF: Platelet derived growth factor; TGF: transforming growth factor; PKA: Protein kinase A; PIP2: Phosphatidylinositol 4,5-bisphosphate; PKC: Protein kinase C; MEK: Mitogen-activated protein kinase kinase; ERK: Extracellular-signal-regulated kinase; AKT: Protein kinase B; IL: Interleukin; PTEN: Phosphatase and tensin homolog, PI3K: Phosphoinositide 3-kinases; JAK: Janus kinase; MEKK: Mitogen-activated protein kinase kinase kinase; JNK: c-Jun N-terminal kinase; STAT: Signal transducer and activator of transcription; APC, TNF: Tumor necrosis factor receptor type 1; Fas: Fas cell surface death receptor.
